Protein complexes predicted from mass spectrometry experiments, hu.MAP 3.0, confidence level 5 of 6 (1 is the highest)
Organism: Homo sapiens

Complex 10554.1: PCDHB5, PCDHB13, PCDHB12, PCDHB11
Complex 10555.1: COL3A1, COL6A3, COL4A4, LAIR2, C1QTNF1, COL17A1
Complex 10556.1: PARP16, MDN1, ZNF281
Complex 10557.1: SETD3, FAM177A1, ALOXE3
Complex 10558.1: EPHA4, RSPH3, CPA5, ROPN1L, RSPH14
Complex 10559.1: ZNF821, MBD3L2, ZNF296, PROX1
Complex 10560.1: NBN, ASTN2, FAM219A, RAD50, FBXO10
Complex 10561.1: FUCA1, MARK3, MARK2, MARK1, CERT1
Complex 10562.1: HAP1, CFAP184, CFAP263, ETAA1, SMG5
Complex 10563.1: PTP4A2, CNNM4, PTP4A1, CNNM1, ARL15
Complex 10564.1: SAP18, CASC3, ZC3H11A, SRSF10, SNRNP70, NKTR, EIF4A3, CLK2, CLK3, MAGOH, TRA2B, NCBP1, SRSF9, PPIG, TRA2A, RNPS1, SRSF7, VIRMA, ZC3H14, NKAPD1, RBBP6, PABPN1, ZC3H18, SNIP1, SRSF12, YTHDC1, SRSF8, SRRT, PNN, BCLAF1, MKRN1, ACIN1, SRRM2, THRAP3, LUC7L2, CCDC9, RBM8A
Complex 10565.1: FAM89B, TIMD4, SPRR3
Complex 10566.1: HBD, RYK, PCDH20, ULBP2, SLAMF8
Complex 10567.1: PLOD2, SLC10A1, ZNF276, LDHAL6B
Complex 10568.1: RAD17, CHTF8, RFC4, RFC2, RFC5, RFC3, SKIC3, SAMD1, CHTF18, ATAD5, CDC6, DSCC1, USP36
Complex 10569.1: ALDH1A2, ALDH2, ALDH1B1, CLPP
Complex 10570.1: UPK2, LY75, IL10RB, TBC1D8B, INTS8, MROH1, TLCD3A, ARL5B
Complex 10571.1: TCF4, TCF3, MYF6, ID1, ID2, ID3, NHLH2, NEUROD1, TWIST1, ASCL4, TWIST2, FERD3L, TCF12
Complex 10572.1: SFRP4, PARP16, B3GALNT2
Complex 10573.1: ISLR, SLC25A16, SSTR5, STK11IP, CDC6, USP3
Complex 10574.1: PDSS1, MARVELD2, ACAD9
Complex 10575.1: BEST1, CENATAC, ZGPAT
Complex 10576.1: PSG1, ANKRD46, MCM9, CELSR3, PSG8
Complex 10577.1: DFFA, DFFB, UBR5, HUWE1
Complex 10578.1: POLB, PARP1, XRCC6, RPA2, XRCC1, RPA1, RPA3, LIG3, XPC, RPA4, HLTF, APTX, RPAIN, CHD1L, APLF, HMCES, PNKP, MACROD1, RNF146, TDP1, PARP2
Complex 10579.1: ANKRD33B, HPCAL1, NCALD, NCS1, MAP3K9, HPCA, MAP3K10, SSX1, TIPARP, DTX2, ABHD6
Complex 10580.1: PIK3C2B, KLHL2, KLHL12, KLHL17, FBXO33, WNK3, TRIM8, FBXL17, KLHL3
Complex 10581.1: LZTS3, DYRK1A, C10orf71, DYRK1B
Complex 10582.1: GADL1, LRRC52, NETO1, OR10A4, CRLF2
Complex 10583.1: MAPKAPK2, RBM43, RSRC2, PHF3
Complex 10584.1: TMEM129, KCNA2, KCNA3, SLC12A5
Complex 10585.1: FRMD3, C15orf61, COLEC12
Complex 10586.1: COBLL1, RBMXL3, PACSIN1, THG1L, PACSIN3, PACSIN2
Complex 10587.1: NBAS, SNAP23, GOSR2, STX16, BET1, STX7, YKT6, ZW10, STX6, STX10, VAMP4, STX11, VAMP5, GOSR1, SNAP29, NSF, VAMP7, PTTG1IP, NAPA, VAMP2, STX4, BNIP1, STX5, STX3, PTPRCAP, VAMP3, STX1A, CLEC12A, SNAP47, STXBP5, RINT1, STX12, STXBP6, SCFD2, SCFD1, VTI1A, NAPG, VAMP8, NAPB, VPS45, USE1, STX18, VTI1B, C19orf25, STX8
Complex 10588.1: USP46, DMWD, WDR48, WDR20
Complex 10589.1: ADAM23, LGI1, ADAM22
Complex 10590.1: UBAP2L, UBAP2, YTHDF3, ZNF598, ZC3H7A, YTHDF1, YTHDF2
Complex 10591.1: A6NIL8, IKBKB, CHUK, HSP90AA1, HSP90AB1, FKBP5, STK11, CDC37, EDRF1, CDC37L1, UNC45B, STK35, CDK15, MAP3K14, TSSK6, CDK11A, IKBKG
Complex 10592.1: PPM1G, MACROH2A1, H3-7, H2BW1, MACROH2A2
Complex 10593.1: MAGEA3, MAGEA6, BPTF, BACC1, HMGXB4
